# PAR cell polarity complex, PARD6G-PRKCI variant
Organism: Homo sapiens
Complex Portal accession: CPX-6194
Also called: PAR6-PAR3-aPKC complex; apical polarity complex

Conserved serine/threonine kinase complex that localises at tight junctions where it is required for the establishment of a cell polarity axis during the cell division cycle of epithelial cells.

Properties: Two PAR3 genes (PARD3A-B), three PAR6 (PARD6A,B,G) and two aPKC/PRKC (PRKCI and PRKCZ) genes have been identified in humans. Every PAR6 and PRKC can function as part of the PAR polarity complex, while PARD3B does not seem to interact with aPKC/PRKCs.

Gene Ontology: tight junction (GO:0070160); PAR polarity complex (GO:0120157); protein serine/threonine kinase activity (GO:0004674); establishment or maintenance of epithelial cell apical/basal polarity (GO:0045197)

Components:
- PRKCI (Protein kinase C iota type, UniProt P41743)
- PARD3 (Partitioning defective 3 homolog, UniProt Q8TEW0)
- PARD6G (Partitioning defective 6 homolog gamma, UniProt Q9BYG4)

EC: 2.7.11.13
Rhea reactions: RHEA:17989, RHEA:46608
Reactome: R-HSA-419976, R-HSA-419984
Evidence: biological system reconstruction evidence based on paralogy evidence used in manual assertion (ECO:0005546)
References: PMID 18005931